One subsystem of iSbBS512_1146, a genome-scale metabolic model of Shigella boydii CDC 3083-94: 23 reactions and 27 genes.

1. Aconitate isomerase (spontaneous), EC 5.3.3.7
   Trans-Aconitate <-> Cis-Aconitate  (cytosol)
   Genes: none (spontaneous)
   Rhea 17266, 17268; KEGG R02244; MetaNetX MNXR95382

2. Trans-aconitate methyltransferase, EC 2.1.1.144
   Trans-Aconitate + S-Adenosyl-L-methionine -> E-3-carboxy-2-pentenedioate 6-methyl ester + S-Adenosyl-L-homocysteine  (cytosol)
   Genes: tam
   Rhea 14971, 14970; KEGG R05763; MetaNetX MNXR95383

3. Apolipoprotein N-acyltransferase (phosphatidylethanolamine, periplasm)
   Applipoprotein + Phosphatidylethanolamine (dihexadecanoyl, n-C16:0) -> 2-Acyl-sn-glycero-3-phosphoethanolamine (n-C16:0) + Lipoprotein  (periplasm)
   Genes: lnt and lpp
   MetaNetX MNXR95782

4. Apolipoprotein N-acyltransferase (phosphatidylglycerol, periplasm)
   Applipoprotein + Phosphatidylglycerol (dihexadecanoyl, n-C16:0) -> 2-Acyl-sn-glycero-3-phosphoglycerol (n-C16:0) + Lipoprotein  (periplasm)
   Genes: lnt and lpp
   MetaNetX MNXR95784

5. Catalase, EC 1.11.1.21, 1.11.1.6
   2 Hydrogen peroxide -> 2 H2O + O2  (cytosol)
   Genes: katG
   Rhea 20309, 20310; KEGG R00009; MetaNetX MNXR96455 Closed in the default model.

6. Carbamate kinase, EC 2.7.2.2
   ATP + CO2 + Ammonium <-> ADP + Carbamoyl phosphate + 2 H+  (cytosol)
   Genes: ybcF
   Rhea 10154, 10152; KEGG R00150; MetaNetX MNXR96482

7. Cyanide sulfurtransferase, EC 2.8.1.1
   Hydrogen cyanide + Thiosulfate -> H+ + Sulfite + Thiocyanate  (cytosol)
   Genes: glpE
   Rhea 16883, 16884; KEGG R01931; MetaNetX MNXR138187

8. DsbA protein reoxidation reaction (aerobic)
   Periplasmic protein disulfide isomerase I (reduced) [periplasm] + Ubiquinone-8 [cytosol] -> Periplasmic protein disulfide isomerase I (oxidized) [periplasm] + Ubiquinol-8 [cytosol]
   Genes: dsbA and dsbB
   MetaNetX MNXR97791

9. DsbA protein reoxidation reaction (anaerobic)
   Periplasmic protein disulfide isomerase I (reduced) [periplasm] + Menaquinone 8 [cytosol] -> Periplasmic protein disulfide isomerase I (oxidized) [periplasm] + Menaquinol 8 [cytosol]
   Genes: dsbA and dsbB
   MetaNetX MNXR97792

10. DsbC:glutathione thiotransferase
   Protein disulfide isomerase II (oxidized) + 2 Reduced glutathione -> Protein disulfide isomerase II (reduced) + Oxidized glutathione  (periplasm)
   Genes: dsbC
   MetaNetX MNXR97793

11. DsbD reductase
   Fused thiol:disulfide interchange protein (oxidized) + Reduced thioredoxin -> Fused thiol:disulfide interchange protein (reduced) + Oxidized thioredoxin  (cytosol)
   Genes: (dsbD and SbBS512_E2954) or (dsbD and trx)
   MetaNetX MNXR97794

12. DsbG:glutathione thiotransferase
   Periplasmic disulfide isomerase/thiol-disulphide oxidase (oxidized) + 2 Reduced glutathione -> Periplasmic disulfide isomerase/thiol-disulphide oxidase (reduced) + Oxidized glutathione  (periplasm)
   Genes: dsbG
   MetaNetX MNXR97795

13. Flavodoxin reductase (NADPH)
   2 Flavodoxin semi oxidized + NADPH -> 2 Flavodoxin reduced + H+ + NADP+  (cytosol)
   Genes: (fldA and fpr) or (fldB and fpr)
   MetaNetX MNXR99599

14. Glutaredoxin reductase, EC 1.8.4.2
   Glutaredoxin (oxidized) + 2 Reduced glutathione -> Glutaredoxin (reduced) + Oxidized glutathione  (cytosol)
   Genes: grxB or grxC or SbBS512_E1850 or grxA
   MetaNetX MNXR100431

15. HCO3 equilibration reaction, EC 4.2.1.1
   CO2 + H2O <-> H+ + Bicarbonate  (cytosol)
   Genes: can
   Rhea 10749, 10748; KEGG R10092, R00132; MetaNetX MNXR100482

16. Glutathione peridoxase, EC 1.11.1.9
   2 Reduced glutathione + Hydrogen peroxide -> Oxidized glutathione + 2 H2O  (cytosol)
   Genes: btuE
   Rhea 16833, 16836; KEGG R00274; MetaNetX MNXR100446

17. Oxamate transcarbamoylase, EC 2.1.3.5
   Oxalureate + Phosphate -> Carbamoyl phosphate + Oxamate  (cytosol)
   Rhea 22986, 22985; KEGG R02937; MetaNetX MNXR102236

18. Selenophosphate synthase, EC 2.7.9.3
   ATP + H2O + Selenide -> AMP + Phosphate + Selenophosphate  (cytosol)
   Genes: selD
   Rhea 18740, 18739; KEGG R03595; MetaNetX MNXR104322

19. Superoxide dismutase, EC 1.15.1.1
   2 H+ + 2 Superoxide anion -> Hydrogen peroxide + O2  (cytosol)
   Genes: sodA or sodB
   Rhea 20696, 20699; KEGG R00275; MetaNetX MNXR104498 Closed in the default model.

20. Superoxide dismutase, EC 1.15.1.1
   2 H+ + 2 Superoxide anion -> Hydrogen peroxide + O2  (periplasm)
   Genes: sodC_1
   Rhea 20696, 20699; KEGG R00275; MetaNetX MNXR104498 Closed in the default model.

21. Hydrogen peroxide reductase (thioredoxin), EC 1.11.1.15, 1.11.1.16
   Hydrogen peroxide + Reduced thioredoxin -> 2 H2O + Oxidized thioredoxin  (cytosol)
   Genes: (bcp and trx) or (bcp and SbBS512_E2954) or btuE
   MetaNetX MNXR104815

22. Uricase, EC 1.7.3.3
   2 H2O + O2 + Urate -> Allantoin + CO2 + Hydrogen peroxide  (cytosol)
   Rhea 30654, 30652; MetaNetX MNXR105159

23. Flavodoxin reductase (NADPH), EC 1.19.1.1
   Flavodoxin (oxidized) - obsolete + H+ + NADPH -> Flavodoxin (reduced) - obsolete + NADP+  (cytosol)
   Genes: (fldA and fpr) or (fldB and fpr)
   KEGG R11485; MetaNetX MNXR99598

Subsystem: Unassigned